3beta-hydroxyandrost-5-en-17-one + reduced [NADPH--hemoprotein reductase] + O2 = 3beta,7alpha-dihydroxyandrost-5-en-17-one + oxidized [NADPH--hemoprotein reductase] + H2O + H(+)
Rhea reaction RHEA:46192

Left side:
- 3beta-hydroxyandrost-5-en-17-one [dehydroepiandrosterone]: CHEBI:28689; formula C19H28O2, charge 0; SMILES C[C@]12CC[C@H](O)CC1=CC[C@@H]1[C@@H]2CC[C@]2(C)C(=O)CC[C@@H]12
- reduced [NADPH--hemoprotein reductase]: GENERIC:11964; reactive part FMNH2 (CHEBI:57618)
- O2 [dioxygen]: CHEBI:15379; formula O2, charge 0; SMILES O=O
Right side:
- 3beta,7alpha-dihydroxyandrost-5-en-17-one [7α-hydroxydehydroepiandrosterone]: CHEBI:81471; formula C19H28O3, charge 0; SMILES C[C@]12CC[C@H](O)CC1=C[C@@H](O)[C@@H]1[C@@H]2CC[C@]2(C)C(=O)CC[C@@H]12
- oxidized [NADPH--hemoprotein reductase]: GENERIC:11965; reactive part FMN (CHEBI:58210)
- H2O [water]: CHEBI:15377; formula H2O, charge 0; SMILES O
- H(+) [hydron]: CHEBI:15378; formula H, charge 1; SMILES [H+]
Reaction SMILES (left to right): [H][C@@]12CC=C3C[C@@H](O)CC[C@]3(C)[C@@]1([H])CC[C@]1(C)C(=O)CC[C@@]21[H].CC1=C(C)C=C2C(=C1)NC1=C(NC(=O)NC1=O)N2C[C@H](O)[C@H](O)[C@H](O)COP(=O)([O-])[O-].O=O>>[H][C@]12CC[C@]3(C)C(=O)CC[C@@]3([H])[C@]1([H])[C@H](O)C=C1C[C@@H](O)CC[C@@]12C.CC1=C(C)C=C2C(=C1)/N=C1/C(=O)[N-]C(=O)N=C1N2C[C@H](O)[C@H](O)[C@H](O)COP(=O)([O-])[O-].[H]O[H].[H+]
Status: approved, chemically balanced.

Enzymes curated in Swiss-Prot (2 proteins, 2 organisms):
- Homo sapiens (Human): CYP7B1, Cytochrome P450 7B1 (O75881; physiological direction left-to-right; experimental; PMID:24491228)
- Mus musculus (Mouse): Cyp7b1, Cytochrome P450 7B1 (Q60991; physiological direction left-to-right; experimental; PMID:9144166)

Literature: PMID:24491228, PMID:9144166
